OR11H12
Organism: Homo sapiens
Identifier: B2RN74
Protein name: Olfactory receptor 11H12

Regulation collected from pathway and interaction resources:
- E2F4 (Transcription factor E2F4) regulates transcription of OR11H12 [HTRIdb; PMID 17531812]

Intercellular roles and location: cell surface, plasma membrane, receptor, transmembrane